SFPQ
Organism: Homo sapiens
Identifier: P23246
Protein name: Splicing factor, proline- and glutamine-rich

Regulation collected from pathway and interaction resources:
- MKNK2 (MAP kinase-interacting serine/threonine-protein kinase 2) acts on SFPQ [HPRD, PhosphoSite, REACH, dbPTM, iPTMnet, phosphoELM; PMID 27084935, 17965020, 18669648]
- ALK (ALK tyrosine kinase receptor) inhibits SFPQ [PhosphoSite, REACH, SIGNOR, iPTMnet, phosphoELM; PMID 17537995, 28633417]
- MAP3K14 (Mitogen-activated protein kinase kinase kinase 14) acts on SFPQ [PhosphoPoint, SPIKE; PMID 14743216, 17145710]
- MKNK1 (MAP kinase-interacting serine/threonine-protein kinase 1) acts on SFPQ [HPRD, PhosphoSite, REACH, iPTMnet, phosphoELM; PMID 17965020, 27084935]
- TBK1 (Serine/threonine-protein kinase TBK1) acts on SFPQ [PhosphoPoint, SPIKE; PMID 14743216, 17145710]
- ATR (Serine/threonine-protein kinase ATR) acts on SFPQ [SPIKE; PMID 17478428]
- GSK3A (Glycogen synthase kinase-3 alpha) inhibits SFPQ [SIGNOR, iPTMnet; PMID 20932480]
- GSK3B (Glycogen synthase kinase-3 beta) inhibits SFPQ [HPRD, PhosphoSite, SIGNOR, iPTMnet, phosphoELM; PMID 20932480]
- MYC (Myc proto-oncogene protein) activates SFPQ [SPIKE; PMID 17093053]
- PTK6 (Protein-tyrosine kinase 6) inhibits SFPQ [DOMINO, IntAct, SIGNOR; PMID 19439179]
- THRAP3 (Thyroid hormone receptor-associated protein 3) inhibits SFPQ [SIGNOR; PMID 20932480]
- Signalling regulators without a cited paper, each acts on SFPQ: SRC [PhosphoSite, iPTMnet]
- AR (Androgen receptor) regulates transcription of SFPQ [HTRIdb; PMID 20610535]
- E2F4 (Transcription factor E2F4) induces transcription of SFPQ [DoRothEA-A, PAZAR, RegNetwork, TRED, DoRothEA confidence A; PMID 21247883]
- hsa-miR-141-3p targets the mRNA of SFPQ [miRTarBase; PMID 17637574]
- hsa-miR-29b targets the mRNA of SFPQ [miRTarBase; PMID 17637574]
- MALAT1 acts on SFPQ [LncRNADisease, ncRDeathDB; PMID 21444682, 25592968]
- NEAT1 acts on SFPQ [LncRNADisease, lncrnadb; PMID 21444682, 19188602]
- L1PA16 acts on SFPQ [lncrnadb; PMID 19625619]
- MER11C acts on SFPQ [lncrnadb; PMID 19625619]
- PSF inhibiting RNA acts on SFPQ [lncrnadb; PMID 19625619]
- Phosphorylation at Ser8 by MKNK2 [PhosphoSite, REACH, dbPTM; PMID 27084935, 17965020]; MKNK1 [PhosphoSite]
- Phosphorylation at Ser283 by MKNK2 [HPRD, PhosphoSite, REACH, dbPTM, phosphoELM; PMID 27084935, 17965020, 18669648]; MKNK1 [HPRD, PhosphoSite, REACH, phosphoELM; PMID 27084935]
- Phosphorylation at Tyr293 by ALK [PhosphoSite, REACH, SIGNOR, phosphoELM; PMID 17537995, 28633417]
- Phosphorylation at Tyr597 by SRC [PhosphoSite]
- Phosphorylation at Thr687 by GSK3B [HPRD, PhosphoSite, SIGNOR, phosphoELM; PMID 20932480]; GSK3A [SIGNOR; PMID 20932480]
- Phosphorylation at Tyr691 by SRC [PhosphoSite]
- Binding partners, no direction known: CD2BP2 [DOMINO, HINT, SPIKE; PMID 15105431, 34133714]; EXOSC5 [HPRD, SPIKE; PMID 15231747, 17145710]; FHL2 [HPRD, SPIKE; PMID 11161712, 16713569]; FMR1 [HINT, IntAct; PMID 32525608, 21653829, 31413325]; FUS [HINT, HPRD, SPIKE; PMID 15975576, 35271311]; GAPDH [SPIKE; PMID 19650766]; GAS7 [DOMINO, HINT, SPIKE; PMID 16055720, 26766589]; JPT1 [HPRD, SPIKE; PMID 16169070]; PSPC1 [HINT, HPRD, IntAct, SPIKE; PMID 29530979, 33961781, 35271311, 15140795, 16148043]; PTBP1 [BioGRID, HINT, HPRD, IntAct, SPIKE; PMID 10653975, 8449401, 11514619, 15975576, 16713569]; RAC1 [SPIKE; PMID 20936779]; RAD51 [SPIKE; PMID 17478428]; SFPQ [HINT, HPRD; PMID 25765647, 32034402, 35245601, 35998361, 36168806, 16169070]; SIN3A [HPRD, SPIKE; PMID 11259580, 17145710]; SMAD5 [HPRD, SPIKE; PMID 15231748]; SNRPA [HINT, HPRD, IntAct, SPIKE; PMID 34133714, 35271311, 9848648, 17145710]; TSC1 [InnateDB, SPIKE; PMID 17355907]; UBC [HINT, HPRD, Lit-BM-17, SPIKE; PMID 12938929, 19850743, 23314748, 16169070]; WBP4 [DOMINO, SPIKE; PMID 16055720]; WWOX [DOMINO, SPIKE; PMID 16055720]; XRCC6 [SPIKE; PMID 15590677]; ZMYM2 [HPRD, SPIKE; PMID 15975576]

Intercellular roles and location: intracellular
NetPath pathways: Epidermal growth factor receptor (EGFR)